MNXR169640: L-cysteine S-thiosulfotransferase

Reaction: 2 Fe(II)-[cytochrome c] (MNXM1090057) + S-(2-sulfodisulfanyl)-L-cysteinyl-[SoxY protein] (MNXM1090941) = 2 Fe(III)-[cytochrome c] (MNXM1090881) + S-sulfanyl-L-cysteinyl-[SoxY protein] (MNXM1090940) + thiosulfate (MNXM1094289)
Not balanced or not checked.
Compounds:
- Fe(II)-[cytochrome c] (MNXM1090057; rheaG:10350)
- S-(2-sulfodisulfanyl)-L-cysteinyl-[SoxY protein] (MNXM1090941; rheaG:14690)
- Fe(III)-[cytochrome c] (MNXM1090881; rheaG:14399)
- S-sulfanyl-L-cysteinyl-[SoxY protein] (MNXM1090940; rheaG:14689)
- thiosulfate (MNXM1094289; chebi:33542), HO3S2, charge -1, SMILES [H]SS(=O)(=O)[O-]
EC numbers: 2.8.5.2 (L-cysteine S-thiosulfotransferase)

The same reaction in each source database:
- Rhea 51224: S-sulfanyl-L-cysteinyl-[SoxY protein] + thiosulfate + 2 Fe(III)-[cytochrome c] = S-(2-sulfodisulfanyl)-L-cysteinyl-[SoxY protein] + 2 Fe(II)-[cytochrome c] + 2 H(+)
